MAP2K7
Organism: Homo sapiens
Identifier: O14733
Protein name: Dual specificity mitogen-activated protein kinase kinase 7

Regulation collected from pathway and interaction resources:
- MAP3K1 (Mitogen-activated protein kinase kinase kinase 1) activates MAP2K7 [ACSN, Cui2007, HINT, KEGG, PhosphoPoint, PhosphoSite, Reactome, SIGNOR, SPIKE, Wang, iPTMnet, phosphoELM; PMID 11274345, 12738796, 18855897, 21614932, 10969079, 15866172, 17110930, 9312068, 26696630, 12947395, 10465784, 11242034, 11668179, 12048245, 15170913, 15592525, 17462996, 17496911, 18641653, 19392652, 21133840, 21232017, 23331499, 23850759, 24378531, 26192618, 9379049, 9582321]
- MAP3K5 (Mitogen-activated protein kinase kinase kinase 5) activates MAP2K7 [ACSN, Cui2007, HPRD, KEGG, KEGG-MEDICUS, PhosphoPoint, SIGNOR, SPIKE, Wang; PMID 11274345, 12655147, 12738796, 18855897, 21614932, 11959862, 17110930, 19920149, 12556535, 15592525, 17462996, 18641653, 19392652, 21071413, 21133840, 21232017, 23331499, 23850759, 24378531, 26192618]
- MAP3K10 (Mitogen-activated protein kinase kinase kinase 10) activates MAP2K7 [ACSN, Cui2007, KEGG, KEGG-MEDICUS, SignaLink3; PMID 11274345, 11777939, 12040186, 12738796, 14585353, 15574420, 17496910, 18000759, 18855897, 19151919, 19568798, 21614932, 23331499, 9639556]
- MAP3K11 (Mitogen-activated protein kinase kinase kinase 11) activates MAP2K7 [ACSN, Cui2007, HINT, HPRD, KEGG, KEGG-MEDICUS, Wang; PMID 11274345, 11777939, 12040186, 12738796, 14585353, 15574420, 17496910, 18000759, 18855897, 19151919, 19568798, 21614932, 10187804, 15001580]
- MAPK8 (Mitogen-activated protein kinase 8) acts on MAP2K7 [HINT, HPRD, InnateDB, KEGG, Lit-BM-17, NetPath, PhosphoPoint, SPIKE; PMID 12821118, 16533805, 24975362, 25284480, 25737554, 26364603, 28753655, 9207092, 11062067, 10713157, 13130464, 25241761, 10506143, 17145710]
- RAC1 (Ras-related C3 botulinum toxin substrate 1) activates MAP2K7 [ACSN, KEGG, Wang; PMID 11274345, 11777939, 12040186, 12738796, 14585353, 15574420, 17496910, 18000759, 18855897, 19151919, 19568798, 21614932]
- MAP3K2 (Mitogen-activated protein kinase kinase kinase 2) activates MAP2K7 [ACSN, Cui2007, HINT, HPRD, InnateDB, PhosphoPoint, REACH, SIGNOR, SPIKE, Wang, iPTMnet; PMID 11274345, 12738796, 18855897, 21614932, 10713157, 24975362, 9372971, 11728826, 25190348, 14734742]
- MAPK8IP1 (C-Jun-amino-terminal kinase-interacting protein 1) activates MAP2K7 [BioGRID, CA1, Cui2007, HINT, HPRD, IntAct, SIGNOR, SPIKE, SignaLink3, Wang; PMID 16840345, 9733513, 10490659, 18286207, 16456539, 23331499, 9868371]
- MAP3K7 (Mitogen-activated protein kinase kinase kinase 7) activates MAP2K7 [Cui2007, HINT, IntAct, KEGG, KEGG-MEDICUS, Lit-BM-17, SIGNOR, SPIKE, SignaLink3, Wang; PMID 17110930, 17709393, 25241761, 21552290, 23331499, 9890973]
- TAOK2 (Serine/threonine-protein kinase TAO2) activates MAP2K7 [ACSN, SIGNOR, SignaLink3; PMID 11274345, 12738796, 18855897, 21614932, 10660600, 23331499]
- MAP3K20 (Mitogen-activated protein kinase kinase kinase 20) activates MAP2K7 [Cui2007, HINT, InnateDB, KEGG, KEGG-MEDICUS, PhosphoPoint, SIGNOR, SignaLink3, Wang; PMID 11836244, 15465036, 11416147, 12220515, 23331499]
- RIPK1 (Receptor-interacting serine/threonine-protein kinase 1) activates MAP2K7 [ACSN, Wang; PMID 11274345, 12655147, 12738796, 18855897, 21614932]
- TNFRSF1A (Tumor necrosis factor receptor superfamily member 1A) activates MAP2K7 [ACSN, Wang; PMID 11274345, 12655147, 12738796, 18855897, 21614932]
- TRADD (Tumor necrosis factor receptor type 1-associated DEATH domain protein) activates MAP2K7 [ACSN, Wang; PMID 11274345, 12655147, 12738796, 18855897, 21614932]
- TRAF2 (TNF receptor-associated factor 2) activates MAP2K7 [ACSN, Wang; PMID 11274345, 12655147, 12738796, 18855897, 21614932]
- MAP3K12 (Mitogen-activated protein kinase kinase kinase 12) activates MAP2K7 [Cui2007, HPRD, KEGG, KEGG-MEDICUS, SIGNOR, SignaLink3, Wang; PMID 10187804, 28111074, 15749080, 23331499]
- MAP3K3 (Mitogen-activated protein kinase kinase kinase 3) activates MAP2K7 [ACSN, Cui2007, Wang; PMID 11274345, 12738796, 18855897, 21614932]
- CDC42 (Cell division control protein 42 homolog) activates MAP2K7 [KEGG, TCRcuration; PMID 23109003, 9305638, 9574518]
- MAPK8IP2 (C-Jun-amino-terminal kinase-interacting protein 2) activates MAP2K7 [BioGRID, HINT, HPRD, InnateDB, KEGG, SIGNOR, Wang; PMID 10756100, 10490659, 9733513]
- MAPK8IP3 (C-Jun-amino-terminal kinase-interacting protein 3) activates MAP2K7 [HPRD, KEGG, SIGNOR, SignaLink3, Wang; PMID 10629060, 12189133, 23331499]
- LRRK2 (Leucine-rich repeat serine/threonine-protein kinase 2) activates MAP2K7 [HINT, SPIKE; PMID 19302196, 20067578]
- MAP3K13 (Mitogen-activated protein kinase kinase kinase 13) activates MAP2K7 [Cui2007, KEGG-MEDICUS, PhosphoNetworks, SIGNOR, SignaLink3, Wang; PMID 11726277, 23331499]
- SH3RF1 (E3 ubiquitin-protein ligase SH3RF1) activates MAP2K7 [SIGNOR, SignaLink3; PMID 12514131, 23331499]
- TRIB3 (Tribbles homolog 3) acts on MAP2K7 [PhosphoPoint, SPIKE; PMID 15299019, 17145710]
- WDR62 (WD repeat-containing protein 62) activates MAP2K7 [InnateDB, SIGNOR; PMID 19910486, 30566428]
- FLNA (Filamin-A) activates MAP2K7 [SIGNOR; PMID 20156194]
- MAPK9 (Mitogen-activated protein kinase 9) acts on MAP2K7 [HPRD, PhosphoPoint; PMID 11062067]
- TRIB1 (Tribbles homolog 1) acts on MAP2K7 [HPRD, PhosphoPoint; PMID 15299019]
- Signalling regulators without a cited paper, each activates MAP2K7: BIRC3, CASP2, CASP8, CRADD, DAXX, FADD, FAS, FASLG, RAC2, RAC3, TNF, TRAF1 [Wang]; CROT, NR2C2, PRKACA, PRKCA [KEGG]; MAP3K21, MAP3K7+TAB1, MAP3K7+TAB2, MAP3K7+TAB2+TRAF6 [KEGG-MEDICUS]; MAP3K4, PTPA [Cui2007, Wang]; MAP3K8 [KEGG, Wang]; MAP3K9 [Cui2007, KEGG, KEGG-MEDICUS, Wang]; MAPK10, NEK2, RIPK2 [PhosphoNetworks, Wang]
- Signalling regulators without a cited paper, each inhibits MAP2K7: PPM1A [KEGG, Wang]; PPP2R5D [Wang]
- hsa-miR-125b targets the mRNA of MAP2K7 [miRTarBase; PMID 33921710]
- hsa-miR-221 targets the mRNA of MAP2K7 [ncRDeathDB; PMID 20624000]
- hsa-miR-221* targets the mRNA of MAP2K7 [ncRDeathDB; PMID 20624000]
- hsa-miR-222-3p targets the mRNA of MAP2K7 [ncRDeathDB; PMID 20624000]
- hsa-miR-222-5p targets the mRNA of MAP2K7 [ncRDeathDB; PMID 20624000]
- hsa-miR-331 targets the mRNA of MAP2K7 [miRTarBase; PMID 32776229]
- hsa-miR-493-3p targets the mRNA of MAP2K7 [miRTarBase; PMID 24533778]
- Small molecules without a cited paper, each acts on MAP2K7: 10288191, 11707110, 16222096, 44462760 [CancerDrugsDB]
- BANCR acts on MAP2K7 [ncRDeathDB; PMID 25661343]
- Phosphorylation at Ser271 by MAP3K1 [KEA, PhosphoSite, Reactome, SIGNOR, phosphoELM; PMID 9312068]
- Phosphorylation at Thr275 by MAP3K1 [KEA, PhosphoSite, Reactome, SIGNOR, phosphoELM; PMID 9312068]
- Binding partners, no direction known: CFLAR [HPRD, SPIKE; PMID 17110930]; GADD45B [HINT, HPRD, IntAct; PMID 14743220, 25314077]; MAP2K7 [HINT, HPRD, NetPath; PMID 32783966, 10629060, 12189133, 15465036, 10506143]

Intercellular roles and location: intracellular, receptor
SIGNOR pathways: COVID-19 Causal Network; SARS-CoV ATTACHMENT AND ENTRY; TNF-alpha Signaling; Toll like receptors
NetPath pathways: Epidermal growth factor receptor (EGFR); Interleukin-1 (IL-1); Receptor activator of nuclear factor kappa-B ligand (RANKL); T Cell Receptor (TCR); Tumor necrosis factor (TNF) alpha
SignaLink pathways: Receptor tyrosine kinase; T-cell receptor; Toll-like receptor